Organism: Homo sapiens

Regulation collected from pathway and interaction resources:
1. KLRK1 (NKG2-D type II integral membrane protein) acts on [this gene product] [HPMR, IntAct; PMID 10894171, 11513139, 23679194, 24223577, 19424970, 28559451]
2. Signalling regulators without a cited paper, each activates [this gene product]: IL18 [Wang]
3. E2F4 (Transcription factor E2F4) regulates transcription of [this gene product] [HTRIdb; PMID 17531812]
4. TP53 (Cellular tumor antigen p53) induces transcription of [this gene product] [ExTRI, NTNU.Curated; PMID 21941086]
5. hsa-miR-182-5p targets the mRNA of [this gene product] [miRTarBase; PMID 23956116]
6. hsa-miR-34a targets the mRNA of [this gene product] [miRTarBase; PMID 22102694]
7. hsa-miR-34c-5p targets the mRNA of [this gene product] [miRTarBase; PMID 22102694]

Intercellular roles and location: adhesion, cell adhesion, cell surface, cell surface ligand, ecm, extracellular, intracellular, ligand, plasma membrane, plasma membrane peripheral, plasma membrane transmembrane, receptor, secreted, transmembrane, transmembrane predicted

Target: ULBP2
Identifier: Q9BZM5
Protein name: UL16-binding protein 2